# Phosphatidylethanolamine Biosynthesis PE(13M5/11M5) (SMP0030391, PW031273)

Organism: Homo sapiens
Category: Metabolite Pathway / Metabolic

## Description
Phosphatidylethanolamines (PE) are a class of phospholipids that incorporate a phosphoric acid headgroup into a diacylglycerol backbone. They are the second most abundant phospholipid in eukaryotic cell membranes, and contrary to phosphatidylcholine, it is concentrated with phosphatidylserine in the cell membrane's inner leaflet. In Homo sapiens, there exist two phosphatidylethanolamine biosynthesis pathways. In the visualization, all enzymes that are dark green in colour are membrane-localized. The first pathway synthesizes phosphatidylethanolamine from ethanolamine via the Kennedy pathway. First, the cytosol-localized enzyme choline/ethanolamine kinase catalyzes the conversion of choline into phosphocholine. Second, choline-phosphate cytidylyltransferase, localized to the endoplasmic reticulum membrane, catalyzes the conversion of phosphocholine to CDP-choline. Last, choline/ethanolaminephosphotransferase catalyzes phosphatidylcholine biosynthesis from CDP-choline. It requires either magnesium or manganese ions as cofactors. Phosphatidylethanolamine is also synthesized from phosphatidylserine at the mitochondrial inner membrane by phosphatidylserine decarboxylase. Phosphatidylserine, itself, is synthesized using a base-exchange reaction with phosphatidylcholine. This reaction is catalyzed by phosphatidylserine synthase which is located in the endoplasmic reticulum membrane.

## Proteins
Phosphatidylserine synthase 1 (PTDSS1, P48651); Phosphatidylserine decarboxylase proenzyme (PISD, Q9UG56); Ethanolamine-phosphate cytidylyltransferase (PCYT2, Q99447); Choline/ethanolaminephosphotransferase 1 (CEPT1, Q9Y6K0); Choline kinase alpha (CHKA, P35790)

## Metabolites
Adenosine diphosphate; Adenosine triphosphate; CDP-Ethanolamine; Carbon dioxide; Choline; Cytidine monophosphate; Cytidine triphosphate; DG(13M5/11M5/0:0); Ethanolamine; Hydrogen Ion; L-Serine; O-Phosphoethanolamine; PC(13M5/11M5); PE(13M5/11M5); PS(13M5/11M5); Pyrophosphate

## Steps
1. PC(13M5/11M5) + L-Serine => PS(13M5/11M5) + Choline; enzyme: Phosphatidylserine synthase 1 (PTDSS1); EC 2.7.8.-
2. PS(13M5/11M5) => PE(13M5/11M5) + Carbon dioxide; enzyme: Phosphatidylserine decarboxylase proenzyme (PISD)
3. Ethanolamine + Adenosine triphosphate => Adenosine diphosphate + Hydrogen Ion + O-Phosphoethanolamine; enzyme: Choline kinase alpha (CHKA); EC 2.7.1.82
4. Cytidine triphosphate + O-Phosphoethanolamine => CDP-Ethanolamine + Pyrophosphate; enzyme: Ethanolamine-phosphate cytidylyltransferase (PCYT2); EC 2.7.7.14
5. CDP-Ethanolamine + DG(13M5/11M5/0:0) => Cytidine monophosphate + PE(13M5/11M5); enzyme: Choline/ethanolaminephosphotransferase 1 (CEPT1)

## Linked pathways
Phosphatidylcholine Biosynthesis via PC(13M5/11M5)

## References
PMID 22791820, PMID 10893425, PMID 19915674, PMID 1618328, PMID 16554811, PMID 15489334, PMID 9083101, PMID 14702039